SynGO synapse annotation of Nrxn1
GO-CAM causal activity model. Organism: Mus musculus.
Rationale: Fig.5: "NRX1β(S4+) functions as a postsynaptic organizer by forming a tripartite complex with Cbln1 and GluD2." NRX1β(S4+)-conjugated beads induced clustering of endogenous GluD2 (green) and its associated postsynaptic protein shank2 (red) in cbln1-null Purkinje cells only in the presence of HA-Cbln1 20/11/2017 Pim - The isoform of Nrx1beta was traced back to xxxx via PMID:16624946 using aa sequence 'GNND-NERLAIARQRIPYRLGRVVDEWLLDK' in blast search. This resulted 100% hits against reviewed Neurexin-1-beta sequences in rat (Q63373), mouse (P0DI97) and human (P58400).. Experimental description: "Mixed cerebellar cultures were prepared from embryonic day 17 to day-of-birth ICR or cbln1-null mice as previously described (Matsuda et al., 2009)." p. 1448 20/11/2017 Pim - Species of the overexpressed protein was not stated in the paper. Authors were contacted for this information ([e-mail address]). Author responded: "Thank you for your inquiry. The Neurexin-1 beta cDNA was from mouse. Similarly, Neurexin-2 beta and -3 beta cDNAs are from mouse. With best wishes, Michi"

Annotated activities:
1. activity of Nrxn1 [cell-based assay, confocal microscopy, over expression analysis: PMID 21410790]
   part of: regulation of postsynaptic density assembly (occurs in glutamatergic synapse (part of cerebellum)) [PMID 21410790]

Gene products: Nrxn1